Tirofiban Action Pathway (new) (SMP0126470, PW128069)

Organism: Homo sapiens
Category: Metabolite Pathway / Drug Action

Description
Tirofiban is a platelet aggregation inhibitor, also known under the brand name Aggrastat, it is used to prevent thrombotic events from occurring in those who are high-risk. It is administered intravenously and acts as an antagonist of the platelet glycoprotein IIb/IIIa receptor, this receptor is responsible for platelet aggregation in order to form a thrombus, without this signal from the receptor it stops aggregation. This inhibition created by the drug will cease once the drug is no longer infused into the patient's bloodstream.

Proteins
Integrin alpha-IIb (ITGA2B, P08514); Integrin beta-3 (ITGB3, P05106); von Willebrand factor

Genes in the diagram
FGG

Compounds and other labels in the diagram
Tirofiban

References
PMID 34433885, PMID 20210689, PMID 9878994, PMID 6688357, PMID 2990550, PMID 14702039, PMID 2439501, PMID 2345548, PMID 2322558